RHEA:43920: (25R)-3-oxocholest-4-en-26-al + 2 reduced [2Fe-2S]-[ferredoxin] + O2 + H(+) = (25R)-3-oxocholest-4-en-26-oate + 2 oxidized [2Fe-2S]-[ferredoxin] + H2O

Left side:
- (25R)-3-oxocholest-4-en-26-al [(25R)-3-ketocholest-4-en-26-al]: CHEBI:83862; formula C27H42O2, charge 0; SMILES C[C@H](CCC[C@@H](C)C=O)[C@H]1CC[C@H]2[C@@H]3CCC4=CC(=O)CC[C@]4(C)[C@H]3CC[C@]12C
- O2 [dioxygen]: CHEBI:15379; formula O2, charge 0; SMILES O=O
- H(+) [hydron]: CHEBI:15378; formula H, charge 1; SMILES [H+]
- 2 x reduced [2Fe-2S]-[ferredoxin]: GENERIC:10001; reactive part [2Fe-2S](1+) (CHEBI:33738)
Right side:
- (25R)-3-oxocholest-4-en-26-oate [(25R)-Δ4-dafachronate]: CHEBI:71570; formula C27H41O3, charge -1; SMILES C[C@H](CCC[C@@H](C)[C@H]1CC[C@H]2[C@@H]3CCC4=CC(=O)CC[C@]4(C)[C@H]3CC[C@]12C)C(=O)[O-]
- H2O [water]: CHEBI:15377; formula H2O, charge 0; SMILES O
- 2 x oxidized [2Fe-2S]-[ferredoxin]: GENERIC:10000; reactive part [2Fe-2S](2+) (CHEBI:33737)
Reaction SMILES (left to right): [H]C(=O)[C@H](C)CCC[C@@H](C)[C@@]1([H])CC[C@@]2([H])[C@]3([H])CC/C4=C/C(=O)CC[C@]4(C)[C@@]3([H])CC[C@@]21C.S1[Fe]S[Fe+]1.S1[Fe]S[Fe+]1.O=O.[H+]>>[H][C@@]12CC/C3=C/C(=O)CC[C@]3(C)[C@@]1([H])CC[C@@]1(C)[C@@]2([H])CC[C@]1([H])[C@H](C)CCC[C@@H](C)C(=O)[O-].S1[Fe+]S[Fe+]1.S1[Fe+]S[Fe+]1.[H]O[H]
Status: approved, chemically balanced.
Cross-references: MetaCyc RXN-17648; KEGG R11360
Comment: RHEA:43920 part of RHEA:49996

Enzymes curated in Swiss-Prot (3 proteins, 1 organisms):
- Mycobacterium tuberculosis (strain ATCC 25618 / H37Rv): cyp142, Steroid C26-monooxygenase (P9WPL5; physiological direction left-to-right; experimental; PMID:20843794); cyp125, Steroid C26-monooxygenase (P9WPP1; physiological direction left-to-right; experimental; PMID:20843794); cyp124, Methyl-branched lipid omega-hydroxylase (P9WPP3; physiological direction left-to-right; experimental; PMID:20843794)

Literature: PMID:20843794, PMID:20889498, PMID:23489718
